otx2a (ZFIN:ZDB-GENE-980526-27)
GO-CAM causal activity model. Organism: Danio rerio.

Annotated activities:
- otx2a acts causally upstream of or within midbrain-hindbrain boundary development [genetic interaction: PMID 16611693]
- otx2a acts causally upstream of or within hindbrain development [genetic interaction: PMID 16611693]
- otx2a acts causally upstream of or within cerebellum development [genetic interaction: PMID 24183937]
- otx2a acts causally upstream of or within retinal pigment epithelium development [genetic interaction: PMID 23139843]
- otx2a acts causally upstream of or within midbrain development [genetic interaction: PMID 16611693]